Protein complexes predicted from mass spectrometry experiments, hu.MAP 3.0, confidence level 3 of 6 (1 is the highest)
Organism: Homo sapiens
Each line gives the genes, then the name.

NONO, PSPC1 -> Complex 08040.1
FBXO21, EID1 -> Complex 08041.1
ACOT7, COQ9, UBXN7, ME2, SMS, ADK, SCARB2, PDCD4, RSRC2, IL27, FARSB, HPF1, WIF1 -> Complex 08042.1
O43316, FLNB -> Complex 08043.1
NCBP2, RBBP6, ZC3H18, SRRT -> Complex 08044.1
TNNC1, C22orf39, DRC10 -> Complex 08045.1
TNF, TNFRSF1A, TRADD -> Complex 08046.1
PCCB, ALAS1 -> Complex 08047.1
NF1, CD79B, CYBC1 -> Complex 08048.1
APCS, CEACAM5, ANXA3, CADPS2, GNG8 -> Complex 08049.1
CARM1, TICAM1, TGFBRAP1 -> Complex 08050.1
THBS4, THBS3, SLC30A3 -> Complex 08051.1
EEF1B2, VARS1, EEF1G, EEF1A1, EEF1A2, TTLL12, BRSK2, EEF1AKMT1, ABTB1, PBDC1 -> Complex 08052.1
MAGEB2, SDAD1 -> Complex 08053.1
RPL39, FGFBP1, ZCCHC9 -> Complex 08054.1
COX4I1, COX6B1, COX5A -> Complex 08055.1
VIPR2, VEZT -> Complex 08056.1
WIZ, MIER2, CDYL2, XAGE3, ZNF462, EHMT2, ZNF644, EHMT1, Q9UEU5 -> Complex 08057.1
DDIT3, CEBPA, RTL6 -> Complex 08058.1
LCMT2, ETHE1, LAP3, FGL1, PHLDB1, OGFOD1, TBC1D10A, PRR12 -> Complex 08059.1
RC3H2, PFDN4 -> Complex 08060.1
AKR1B15, AKR1B10 -> Complex 08061.1
CYP2C9, CYP2C18, CYP2C19, SLC75A1, TMEM260 -> Complex 08062.1
SCAMP1, PRAF2, SVOPL, MIMS2, RTN4 -> Complex 08063.1
TH, NFIC, KDM3B -> Complex 08064.1
ZNF623, ZNF8, SP2, ZNF77, ZNF620, ZNF664, COL26A1, VWCE, FIZ1, ZNF552, ZNF391 -> Complex 08065.1
IGF2, IGFBP2, IGFBP4 -> Complex 08066.1
EYA2, SIX1, ERCC6L, EYA1, EYA3, SIX2 -> Complex 08067.1
OGT, TET2, THAP6, HCFC1R1 -> Complex 08068.1
PRCC, DNAJC17, CWC15 -> Complex 08069.1
PCDHB14, PCDHGB7, PCDHGB6, PCDHGB2, PCDHGA10, PCDHA9, PCDHA11 -> Complex 08070.1
NFATC3, PPP3R2 -> Complex 08071.1
TNFRSF10A, TNFRSF10B, GPR3, PROKR1, PCDHAC1 -> Complex 08072.1
GABRB3, GABRB2 -> Complex 08073.1
MECP2, NMNAT1, ZC3H4 -> Complex 08074.1
CHRNA3, GLT8D2 -> Complex 08075.1
SLC35A1, ACBD3 -> Complex 08076.1
CAPZA2, CAPZB, CAPZA1, WASHC5, WASHC4, PLEKHO1, CARMIL1, CARMIL2, RCSD1, PARM1, CRACD, PLEKHO2, ARAP1, KIAA1671, CPVL, WASHC2C -> Complex 08077.1
ZBTB42, ZNF536, ZEB2, CTBP2, CTBP1, LCORL, ZNF516 -> Complex 08078.1
KPNA5, SPOP, SFT2D2, XCL1, SPOPL -> Complex 08079.1
